EC 3.4.19.2: peptidyl-glycinamidase (BRENDA)
Reaction: cleavage of C-terminal glycinamide from polypeptides
Class: Hydrolases > Acting on peptide bonds (peptidases) > Omega peptidases
Synonyms: carboxyamidase, peptidyl carboxyamidase, glycinamidase, peptidyl, peptidyl amino acid amide hydrolase, peptidyl carboxy-amidase, peptidyl-aminoacylamidase, carboxamidopeptidase, peptidyl-glycinamidase

Protein in toad: studied in [Simmons 1980]
Natural substrates and products in toad: enzyme inactivates neurophyseal hormones [Simmons 1980]
Substrates and products in toad: acetyl-L-Trp ethyl ester + H2O -> ? [Simmons 1980]; benzoyl-L-Arg ethyl ester + H2O -> ? [Simmons 1980]; oxytocin + H2O -> glycinamide + ? (hydrolysis of the Leu8-Gly9-NH2 bond) [Simmons 1980]; [Arg8]-vasopressin + H2O -> ? (hydrolysis of the Arg8-Gly9-NH2 bond) [Simmons 1980]
Inhibitors (-) in toad: 4-methylumbelliferyl p-guanidinobenzoate [Simmons 1980]; antipain [Simmons 1980]; chymostatin [Simmons 1980]; concanavalin A [Simmons 1980]; diisopropyl phosphofluoridate [Simmons 1980]; Elastatinal [Simmons 1980]; leupeptin [Simmons 1980]; Lima bean trypsin inhibitor [Simmons 1980]; ovoinhibitor [Simmons 1980]; ovomucoid [Simmons 1980]; p-Nitrophenyl p-guanidinobenzoate [Simmons 1980]; PCMB (reversed by Cys) [Simmons 1980]; tosyllysine chloromethyl ketone [Simmons 1980]; tosylphenylalanine chloromethyl ketone [Simmons 1980]; Trasylol [Simmons 1980]
Source tissue in toad: skin [Simmons 1980]
Subunits in toad: dimer (2 * 48000, each subunit consists of a heavy chain, 28000 da, and a light chain, 19000 Da joined by a disulfide bond, SDS-PAGE) [Simmons 1980]
Molecular weight in toad: 48000 Da (2 * 48000, each subunit consists of a heavy chain, 28000 da, and a light chain, 19000 Da joined by a disulfide bond, SDS-PAGE) [Simmons 1980]; 100000 Da (gel filtration) [Simmons 1980]
pH optimum in toad: 7 (oxytocin) [Simmons 1980]; 7.5-8.5 (hydrolysis of 8-arginine-vasopressin or benzoyl-L-Arg ethyl ester) [Simmons 1980]

Protein in Rattus norvegicus: studied in [Fruhaufova 1973]
Substrates and products in Rattus norvegicus: alpha-aminosuberic acid + H2O -> ? [Fruhaufova 1973]; alpha-aminosuberic acid oxytocin + H2O -> glycinamide + ? [Fruhaufova 1973]; alpha-deamino-cystathionine + H2O -> ? [Fruhaufova 1973]; alpha-deamino-cystathionine-6,1-oxytocin + H2O -> glycinamide + ? [Fruhaufova 1973]; beta-deamino-cystathionine-1,6-oxytocin + H2O -> glycinamide + ? [Fruhaufova 1973]; oxytocin + H2O -> glycinamide + ? [Fruhaufova 1973]
Inhibitors (-) in Rattus norvegicus: alpha-aminosuberic acid oxytocin (at high concentrations) [Fruhaufova 1973]; beta-deamino-cystathionine-1,6-oxytocin (at high concentrations) [Fruhaufova 1973]; Oxytocin [Fruhaufova 1973]
KM in Rattus norvegicus: 0.0025-0.0033 mM for Oxytocin [Fruhaufova 1973]; 0.0025-0.0033 mM for alpha-aminosuberic acid [Fruhaufova 1973]; 0.0025-0.0033 mM for alpha-deamino-cystathionine [Fruhaufova 1973]; 0.00625 mM for beta-deamino-cystathionine-1,6-oxytocin [Fruhaufova 1973]
Source tissue in Rattus norvegicus: liver [Fruhaufova 1973]
Stability in Rattus norvegicus: EDTA, 0.001 mM, stabilizes during purification [Fruhaufova 1973]
Purification in Rattus norvegicus: partial [Fruhaufova 1973]

Protein in Rhinella marina: studied in [Simmons 2004]
Substrates and products in Rhinella marina: oxytocin + H2O -> ? (the enzyme is not a strict peptidyl-glycinamidase, but can release other amino acid amides from a variety of amidated peptide) [Simmons 2004]; Vasopressin + H2O -> ? [Simmons 2004]
Inhibitors (-) in Rhinella marina: diisopropyl phosphofluoridate [Simmons 2004]; PCMB [Simmons 2004]
Post-translational modification in Rhinella marina: glycoprotein [Simmons 2004]
Subunits in Rhinella marina: dimer (2 * 48000, each subunit consists of two polypeptide chains of 28 kDa and 19 kDa linked via two disulfide bonds) [Simmons 2004]
Molecular weight in Rhinella marina: 48000 Da (2 * 48000, each subunit consists of two polypeptide chains of 28 kDa and 19 kDa linked via two disulfide bonds) [Simmons 2004]
pH optimum in Rhinella marina: 7 [Simmons 2004]
Purification in Rhinella marina: to homogeneity [Simmons 2004]
Names used in Rhinella marina: carboxamidopeptidase [Simmons 2004]; peptidyl-glycinamidase [Simmons 2004]

Protein in Sus scrofa: studied in [Nardacci 1975]
Substrates and products in Sus scrofa: antidiuretic hormone + H2O -> glycinamide + ? (release of glycinamide from the C-terminus of the hormone) [Nardacci 1975]
Inhibitors (-) in Sus scrofa: Ca2+ (strong inhibition) [Nardacci 1975]; Mg2+ (slight inhibition) [Nardacci 1975]
Localisation in Sus scrofa: plasma membrane [Nardacci 1975]
Source tissue in Sus scrofa: kidney (medulla) [Nardacci 1975]
Molecular weight in Sus scrofa: 442000 Da (gel filtration) [Nardacci 1975]

References:
[Nardacci 1975] Nardacci, N.J.; Mukhopadhyay, S.; Campbell, B.J. Partial purification and characterization of the antidiuretic hormone-inactivating enzyme from renal plasma membranes (1975), Biochim. Biophys. Acta, 377, 146-157.
[Fruhaufova 1973] Fruhaufova, L.; Suska-Brzezinska, E.; Barth,T.; Rychlik, I. Rat liver enzyme inactivating oxytocin and its deamino-carba analogues (1973), Collect. Czech. Chem. Commun., 38, 2793-2798.
[Simmons 1980] Simmons, W.H.; Walter, R. Carboxamidopeptidase: purification and characterization of a neurohypophyseal hormone inactivating peptidase from toad skin (1980), Biochemistry, 19, 39-48.
[Simmons 2004] Simmons, W.H. Peptidyl-glycinamidase (2004), Handbook of Proteolytic Enzymes (Barrett, A. J. , Rawlings, N. D. , Woessner, J. F. , eds) Academic Press, 2, 1932-1933.